Pathway figure: Mutational Landscape of Adenoid Cystic Carcinoma
Paper: The Mutational Landscape of Adenoid Cystic Carcinoma. Allen S. Ho, et al. Nat Genet. 2013 Jul;45(7):791-798. PMC3708595, F4
Candidate Homo sapiens genes, from OCR of the figure and alias matching: SMARCA2, ARID1A, SMARCE1, ATRX, SRCAP, CREBBP, ATM, PRKDC, SETD2, EP300, MORF4L1, SMC1A, BRCA1, TP53, NSD1, BRD1, KAT6A, KANSL1, UHRF1, KDM6A, KDM6B, ARID4B, TLK1, BCORL1, BCOR, JMJD1C, MYC, MYB, CNTN6, IL17RD, MYBL1, NFIB, FGFR4, INSRR, DTX4, FOXP2, FBXW7, PTEN, HRAS, MYCN, MYCBP, MAML3, MAGI1, MGA, MAX, MAGI2, MAP2K2

Caption: Alterations are defined by somatic mutations, homozygous deletions, high-level focal amplifications, and structural variants validated by FISH or PCR. Frequencies are expressed as a percentage of all cases. Red background denotes activating alteration, blue background denotes inactivating alteration, white background denotes numerous alterations, and purple background denotes alteration of unclear significance. Interactions based upon IPA or Pathway Commons. (a). Epigenetic modification. (b). DNA damage/checkpoint signaling pathway. (c). MYB/MYC signaling pathway, with fusion denoted by recurrent t(6;9) translocation between MYB and NFIB. (d). FGF/IGF/PI3K signaling pathway. (e). Notch signaling pathway.
